A biochemical reaction

Equation
Adipate semialdehyde + NADP+ + H2O <=> Adipate + NADPH + H+

Compounds
H2O (C00001, H2O)
NADPH (C00005, C21H30N7O17P3)
NADP+ (C00006, C21H29N7O17P3)
H+ (C00080, H)
Adipate semialdehyde (C06102, C6H10O3)
Adipate (C06104, C6H10O4)

Substrate-product pairs
NADPH / NADP+ (RC00001)
Adipate semialdehyde / Adipate (RC00080)

Pathways
Caprolactam degradation (map00930)
Metabolic pathways (map01100)
Microbial metabolism in diverse environments (map01120)
Degradation of aromatic compounds (map01220)

Name of this reaction: 6-oxohexanoate:NADP+ oxidoreductase
KEGG reaction R05099

Enzymes
aldehyde dehydrogenase (NADP+) (EC 1.2.1.4)
6-oxohexanoate dehydrogenase (EC 1.2.1.63)

Orthologs
NADP-dependent aldehyde dehydrogenase (aldH, K14519)
6-oxohexanoate dehydrogenase (chnE, K19962)

Cross-references
RHEA: 13400
